Predicted human protein complexes, hu.MAP 2.0, confidence level 5 of 5 (1 is the highest)

Complex 02227: CORO1A, TJAP1
Complex 02228: FAM114A1, MAPRE3, CDKN2C, WDR45B, GAS2L1, CCND1
Complex 02229: SMARCA1, ZNF512B, ZNF521, ZNF423, CCDC71, RBBP7, SHPRH, BPTF, MTF2
Complex 02231: SERPINB4, C5orf46, PPCS
Complex 02233: CYP2B6, STK39, RELT
Complex 02238: AMOTL2, LIN7C, LIN7A, PALS1, PALS2, LIN7B, RPH3A, CRB3, MPP2, MPDZ, PATJ
Complex 02239: C15orf40, METTL13, EHBP1, HELLS, ZFR
Complex 02244: MYO5C, MYO19, MYO5A
Complex 02245: C11orf54, FAHD2A, FAHD2B, PRDX5, BOLA3
Complex 02248: SLC30A9, COX4I1, COX6C, COX5A, SRPRA
Complex 02254: EPB41L5, BLTP3A, HECTD1
Complex 02260: IREB2, TRPM7, ARL15
Complex 02263: CALCOCO1, NFE2L2, NFE2L1, ZBTB46, ZBTB10, BATF3, DEUP1, BACH2, RTL6, MAFF, DGKH, LINC01587
Complex 02267: KYAT3, ITPA, HYI
Complex 02275: TRIM45, MGME1
Complex 02279: SLC6A8, PTGIR, ANO5
Complex 02283: PLEKHB1, TP53I11, TOM1L1, MANSC1, TRAM2, TTYH2, APOE
Complex 02284: H4C1;H4C2;H4C3;H4C4;H4C5;H4C6;H4C8;H4C9;H4C11;H4C12;H4C13;H4C14;H4C15;H4C16, H2AC11;H2AC13;H2AC15;H2AC16;H2AC17, RNF146, H2BC17, CHD1L, XRCC6, XRCC5, PRKDC, PARP2, PAXX, MSH3, APLF, HLTF, WRN, XPC
Complex 02289: SMARCA1, WRAP53, CHAF1A, RBBP4, CAPN3, PELO
Complex 02290: MSANTD2, BCORL1, PCGF6, USP33
Complex 02292: COLQ, P3H4, P3H3, FN1
Complex 02300: PRPF38B, HIRIP3, SFSWAP, CDK11B, DHX40, SCAF4, NSRP1, PHRF1, RBM23, CCNL1, RSRC2, JMJD6, CLK4
Complex 02307: CAMSAP2, MAP3K15, PEX11B, KIFC3, CENPE, SYCE3
Complex 02310: NME3, NME2, NME4, NME2P1
Complex 02313: NEUROG2, RPS25, SRP54, SRP19, SSR1, SRP9
Complex 02314: LRRFIP2, LRRFIP1, AGTPBP1, TCEAL2, MYO5B, TMOD1, TMOD3, FLII, MYO6, SCIN
Complex 02317: SMARCAD1, SMARCB1, DRAP1, DEK
Complex 02319: CELSR2, CELSR1, FAT4
Complex 02320: METTL13, PYROXD2, ZNF451, UBE2I, SUMO2, NDC1, UBA2, SAE1, GCLC, AAAS
Complex 02321: C11orf24, VAT1L
Complex 02322: SULT4A1, BCL6B
Complex 02329: INPP4A, PTAR1, RGS8, NXT2
Complex 02330: GARIN1A, RAB2A, RAB4B, RAB14, RAB2B
Complex 02333: RALB, NEMF, TPP2, DOK3, CGN
Complex 02335: ARHGDIG, CCDC74B, PSMD8
Complex 02336: SLC22A16, ACSM1, GBP5
Complex 02337: UNC119B, FAM13A, UNC119, FMNL2, NR1H3, PRKG2, LZTS1, PALD1, PDE8A, PDE9A, RNF34, AVPI1, LIMK2, PSKH2, GNAT2, PSKH1, OCC1
Complex 02339: NANS, NQO1, ARL3
Complex 02343: TFDP2, E2F2, E2F5, E2F4, E2F1, RB1
Complex 02348: CCDC85B, RALYL, SKA3, SKA2, SKA1